5-chloro-L-tryptophan (cpd23222) in ModelSEED biochemistry

formula C11H11ClN2O2, charge 0, mass 238.0; SMILES [NH3+][C@@H](Cc1c[nH]c2ccc(Cl)cc12)C(=O)[O-]; InChIKey TUKKZLIDCNWKIN-VIFPVBQESA-N

Synonyms: (2S)-2-ammonio-3-(5-chloro-1H-indol-3-yl)propanoate

MetaCyc CPD-12078; ChEBI 139332

Formed in:
- FAD + L-Tryptophan + H+ + Cl- <=> FADH2 + 5-chloro-L-tryptophan (rxn21402, EC 1.3.98.-)
- O2 + L-Tryptophan + H+ + Cl- + FADH2 => 2 H2O + FAD + 5-chloro-L-tryptophan (rxn42431, EC 1.14.19.58)